A KEGG ortholog group

## Functional classification
  KEGG Orthology (KO) > Brite Hierarchies > Protein families: signaling and cellular processes > G protein-coupled receptors
  G protein-coupled receptors > Rhodopsin family > Vision > Opsin

This ortholog is r-opsin.
KEGG ortholog K04255
Symbol: OPN4, Rh2_7

## Genes in model organisms
  Homo sapiens (human): OPN4
  Mus musculus (house mouse): Opn4
  Drosophila melanogaster (fruit fly): Rh3, Rh2, Rh6, Rh5, Rh7, Rh4
  Rattus norvegicus (rat): Opn4
  Danio rerio (zebrafish): opn4xa, opn4b, opn4.1, opn4xb, opn4a

## Cross-references
  GO: 0008020
  TC: 9.A.14.1.7 9.A.14.1.8 9.A.14.1.10

## References
  Provencio I et al. A novel human opsin in the inner retina. J Neurosci 20:600-5 (2000) PMID:10632589
